MNXR178243: RXN-4264.c

Reaction: NAD(P) (MNXM137) + campesterol (MNXM731577) = NAD(P)H (MNXM162231) + campest-4-en-3-one (MNXM735332)
Not balanced or not checked.
Compounds:
- NAD(P) (MNXM137; metacycM:NAD-P-OR-NOP), C21H25N7O14P2*, charge -1, SMILES [*]O[C@@H]1[C@H](O)[C@@H](COP(=O)([O-])OP(=O)([O-])OC[C@H]2O[C@@H]([N+]3=CC=CC(C(N)=O)=C3)[C@H](O)[C@@H]2O)O[C@H]1N1C=NC2=C(N)N=CN=C21
- campesterol (MNXM731577; chebi:28623), C28H48O, charge 0, SMILES CC(C)[C@H](C)CC[C@@H](C)[C@H]1CC[C@H]2[C@@H]3CC=C4C[C@@H](O)CC[C@]4(C)[C@H]3CC[C@]12C
- NAD(P)H (MNXM162231; metacycM:NADH-P-OR-NOP), C21H26N7O14P2*, charge -2, SMILES [*]O[C@@H]1[C@H](O)[C@@H](COP(=O)([O-])OP(=O)([O-])OC[C@H]2O[C@@H](N3C=CCC(C(N)=O)=C3)[C@H](O)[C@@H]2O)O[C@H]1N1C=NC2=C1N=CN=C2N
- campest-4-en-3-one (MNXM735332; chebi:18534), C28H46O, charge 0, SMILES CC(C)[C@H](C)CC[C@@H](C)[C@H]1CC[C@H]2[C@@H]3CCC4=CC(=O)CC[C@]4(C)[C@H]3CC[C@]12C
EC numbers: 1.1.1.51 (3(or 17)beta-hydroxysteroid dehydrogenase)

The same reaction in each source database:
- ModelSEED rxn28281 (RXN-4264.c): Campesterol + NAD-P-OR-NOP = H+ + Campest-4-en-3-one + NADH-P-OR-NOP
